Relations of Homo sapiens TRPM2 in PhosphoSitePlus, through Pathway Commons

TRPM2 has its phosphorylation controlled by PRKCA [PMID 24337049].